EC 3.7.1.21: 6-oxocyclohex-1-ene-1-carbonyl-CoA hydratase

Reaction catalysed:
- 6-oxocyclohex-1-ene-1-carbonyl-CoA + 2 H2O = 3-hydroxy-6-carboxyhexanoyl-CoA + H(+)
Other names: 6-oxocyclohex-1-ene-1-carbonyl-CoA hydrolase
Comments:
- The enzyme, which participates in the anaerobic benzoyl-CoA degradation pathway in certain organisms, catalyzes the addition of one molecule of water to the double bound of 6-oxocyclohex-1-ene-1-carbonyl-CoA followed by the hydrolytic C-C cleavage of the alicyclic ring.
Class: Hydrolases (EC 3.-.-.-) > Acting on carbon-carbon bonds (EC 3.7.-.-) > In ketonic substances (EC 3.7.1.-)
Rhea reactions: 6-oxocyclohex-1-ene-1-carbonyl-CoA + 2 H2O = 3-hydroxy-6-carboxyhexanoyl-CoA + H(+) (RHEA:39651)
Pathways recorded on its proteins:
- Aromatic compound metabolism; benzoyl-CoA degradation (3)

Swiss-Prot proteins (3 in 3 organisms):
- Geobacter metallireducens (strain ATCC 53774 / DSM 7210 / GS-15): bamA (Q39TV7)
- Syntrophus aciditrophicus (strain SB): bamA (Q2LXU2)
- Thauera aromatica: oah (O87872)
